Organism: Pseudomonas aeruginosa PAO1
Location: Extracellular
General function: movement of cell or subcellular component

Protein: adhesive protein CupB5 probable adhesin (cupB5, PA4082)